Effects of Nrf2 in Exercise Intervention of Neurotoxicity Caused by Methamphetamine Oxidative Stress
Potential Effects of Nrf2 in Exercise Intervention of Neurotoxicity Caused by Methamphetamine Oxidative Stress. Lin Chen, et al. Oxid Med Cell Longev. 2022;2022:4445734. PMC9038420, F2

Keap1-Nrf2 pathway during constitutive and activative status. Nrf2 is adhered in the cytoplasm by Keap1 under normal physiological conditions. Keap1, as a substrate of the Cullin 3- (Cul3-) dependent E3 ubiquitin ligase complex, promotes Nrf2 ubiquitination and is rapidly hydrolyzed by the proteasome. While cells are attacked by ROS, Nrf2 dissociates from Keap1 and migrates rapidly to the nucleus. It first forms heterodimers with Maf proteins, then binds to antioxidant response elements (AREs), and regulates transcriptional activation of antioxidant oxidase gene expression. In addition, Nrf2 also has alternative activation pathways, which are regulated by phosphorylation, PKC, PI3K/Akt, and JNK to further alter the transcriptional activation of antioxidant genes. miRNA was also found to enhance Nrf2 activity by inhibiting Keap1 expression. Adapted from “Keap1-Nrf2 pathway” of http://BioRender.com (2021). Taken from https://app.biorender.com/biorender-templates.

Possible Homo sapiens genes, matched automatically to the figure's text: CUL3, RBX1, KEAP1
